BDNF signaling pathway
Organism: Bos taurus. WikiPathways WP3141.
This pathway was inferred from Homo sapiens pathway WP2380 with a 96.0% conversion rate.
Classified as: brain-derived neurotrophic factor signaling pathway

Brain-derived neurotrophic factor (BDNF) is a neurotrophin essential for growth, differentiation, plasticity, and survival of neurons. BDNF is also required for processes such as energy metabolism, behavior, mental health, learning, memory, stress, pain and apoptosis. BDNF is implicated in various neuronal disorders such as Alzheimer's disease, Huntington's disease, depression, and bipolar disorder.

BDNF binds to tyrosine kinase receptor known as tropomyosin-related kinase B (TrkB). It also binds with low affinity to p75 neurotrophin receptor (p75NTR). BDNF and its receptors are expressed throughout the central and peripheral nervous system.

BDNF signaling is elicited when it dimerizes and binds to TrkB, resulting in the receptor dimerization and autophosphorylation. The activation of the receptor results in its interaction with molecules such as Shp2, Shc and PLC-gamma. These molecules further interact and modify their downstream targets leading to various neuronal processes. BDNF activates the signaling cascades such as PLC/PKC, PI3K/Akt, Ras/Erk, AMPK/ACC and NFκB pathways. BDNF through PLC/PKC pathway leads to release of intracellular calcium and regulation of synaptic plasticity. It also maintains synaptic plasticity through cAMP/PKA signaling. Activation of PI3K/Akt pathway through BDNF/TrkB interaction inhibits cell apoptosis by decreasing the expression of BIM. However, BDNF/p75NTR interaction activates JNK through TRAF6, which leads to apoptosis. Activation of JNK3 also leads to proteolytic cleavage of the p75NTR by TACE. PI3K/Akt also leads to activation of mTOR pathway and subsequently protein synthesis. Ras/Erk signaling is involved in cell proliferation, differentiation and protection of neurons. BDNF also leads to neuronal survival through Erk5/Mef pathway. Phosphorylation of synapsin by Erk1/2 leads to neurotransmitter release. BDNF signaling leads to nitric oxide production through NFκB pathway. BDNF induces neurite outgrowth through activation of JAK/STAT, Rac, and Cdc42 pathways. BDNF enhances oxidation of fat through AMPK mediated inhibition of ACC. It also plays role in microtubule assembly through inhibition of GSK3-beta. It leads to oxidative neuronal necrosis through activation of NCF molecules. BDNF also regulates the surface expression of AMPA and NMDA receptors. BDNF also regulates the expression of genes leading to processes such as differentiation of dendrites and calcification of cementoblast-like cells.

How the pathway is wired (the order is not curated; it follows the arrows of the diagram):
1. GRIA1 {P} leads to Selective postsynaptic development (dashed line)
2. NTRK2 {K811, Y723} leads to CTNNB1 {Y654} + (SH2B2 {P}, SH2B1 {P}) + TIAM1 {Y829} + (CDK5R1, CDK5 {Y15}) + NCAM1 {Y734}
3. NTRK2 {K811, Y723} leads to CDK5 dependent regulation of CDC42 activity + Endocytosis- dependent + (NCF2, NCF1) + MAPK14 {T180, Y182} + PTK2B {Y402} + (PRKAA2 {T172}, PRKAA1 {T196}) (dashed line)
4. CTNNB1 {Y654} leads to Axonal growth and branching (dashed line)
5. CDK5 dependent regulation of CDC42 activity leads to CDC42 (dashed line)
6. CDC42 leads to Lamellipodia formation and increased neurite outgrowth (dashed line)
7. NTRK1 {P} leads to CTNNB1 {Y654}
8. vesicle -- BDNF
9. vesicle -- NGF
10. NGF leads to BDNF
11. vesicle -- NTF3
12. NTF3 leads to BDNF
13. NGFR leads to TRAF6
14. NGFR leads to MAP3K1 (dashed line)
15. TRAF6 leads to NTRK2 {K811, Y723}
16. TRAF6 leads to IKK (IKBKB, IKBKG, CHUK) (dashed line)
17. TRAF6 leads to (MAPK9 {P}, MAPK8 {P}) (dashed line)
18. IKK (IKBKB, IKBKG, CHUK) leads to BIKBA (NFKBIA) {S32, S36} (dashed line)
19. BIKBA (NFKBIA) {S32, S36} leads to Degradation (dashed line)
20. BIKBA (NFKBIA) {S32, S36} leads to NFKB1
21. BIKBA (NFKBIA) {S32, S36} leads to RELA {S529}
22. NFKB1 leads to NFKB1 (dashed line)
23. RELA {S529} leads to RELA {S529} (dashed line)
24. RELA {S529} -- NFKB1 + Nitric oxide production + Human airway smooth muscle cell proliferation
25. (MAPK9 {P}, MAPK8 {P}) leads to JUN {P} (dashed line)
26. JUN {P} leads to Apoptosis (dashed line)
27. MAP3K1 leads to MAPK10 {P} (dashed line)
28. MAPK10 {P} leads to ADAM17 + ط®آ³-secretase complex (dashed line)
29. MAPK10 {P} leads to JUN {P} (dashed line)
30. ADAM17 leads to NGFR
31. NTRK3 leads to CTNNB1 {Y654}
32. NTRK2 {Y722, S495} leads to (GRIA2, GRIA1 {P}, GRIA3) + (SHC2, SHC3 {P}, SHC4 {P}) + NTRK2 {K811, Y723} + JAK2 {P} + (KCNA3 {P}, KCNN2 {P}) + RAB3A {GTP} + SRC + (IRS2 {P}, IRS1 {P}) + cAMP (also taking part, side not shown in the drawing: PM; promoted by (PIK3R1, PIK3R2, PIK3CA); with Dissociation; this step inhibits Inhibition; dashed line)
33. NTRK2 {Y722, S495} inhibits CNR1
34. NTRK2 {Y722, S495} leads to PLCG1 {Y783} + SQSTM1 + PTPN11 {P} + PTPRF + SHC1 {P}
35. (GRIA2, GRIA1 {P}, GRIA3) leads to DLG1
36. PLCG1 {Y783} leads to PIP2 (dashed line)
37. PIP2 leads to IP3
38. PIP2 leads to DAG
39. IP3 leads to Ca2+ (dashed line)
40. Ca2+ leads to NSF (dashed line)
41. Ca2+ leads to Calmodulin (dashed line)
42. NSF leads to GRIA2
43. GRIA2 leads to GRIP1
44. Calmodulin leads to CAMKK (dashed line)
45. CAMKK leads to (CAMK4 {P}, CAMK2A {P}, CAMK1 {T177})
46. (CAMK4 {P}, CAMK2A {P}, CAMK1 {T177}) leads to Calcineurin (dashed line)
47. (CAMK4 {P}, CAMK2A {P}, CAMK1 {T177}) leads to CREB1 {S133} (dashed line)
48. Calcineurin leads to NFATC4 (dashed line)
49. NFATC4 leads to NFATC4 (dashed line)
50. NFATC4 leads to Synaptic plasticity (dashed line)
51. CREB1 {S133} leads to CRTC1
52. CRTC1 leads to Dendritic development (dashed line)
53. DAG leads to PRKCD {Y311} (dashed line)
54. DAG leads to PKC (dashed line)
55. PRKCD {Y311} leads to (CDK5R1, CDK5 {Y15}) (dashed line)
56. (CDK5R1, CDK5 {Y15}) leads to NTRK2 {Y722, S495}
57. (CDK5R1, CDK5 {Y15}) leads to Radial migration of cortical neurons (dashed line)
58. PKC leads to GRIN2B {P} (dashed line)
59. PKC leads to MARCKS {P}
60. PKC leads to (CAMK4 {P}, CAMK2A {P}, CAMK1 {T177}) (dashed line)
61. PKC leads to GABRB3 {S432, S433}
62. GRIN2B {P} leads to GRIA1 {P} (dashed line)
63. GABRB3 {S432, S433} leads to GNB2L1 (RACK1)
64. (KCNA3 {P}, KCNN2 {P}) leads to Regulation of synaptic plasticity (dashed line)
65. GRIA3 leads to GRIP1
66. ط®آ³-secretase complex leads to NGFR
67. LINGO1 inhibits NTRK2 {K811, Y723}
68. CDH2 leads to Regulation of Pre-synaptic plasticity (dashed line)
69. CDH2 leads to CTNNB1 {Y654}
70. Endocytosis- dependent leads to RAP1A (dashed line)
71. RAP1A leads to MAP3K2 (dashed line)
72. MAP3K2 leads to MAP2K5 (dashed line)
73. MAP2K5 leads to MAPK7 {Y221, T219} (dashed line)
74. MAPK7 {Y221, T219} leads to MAPK7 {T219, Y221} (dashed line)
75. MAPK7 {T219, Y221} leads to (MEF2C, MEF2A) (dashed line)
76. (MEF2C, MEF2A) leads to Cerebellar granule neuronal survival (dashed line)
77. (SH2B2 {P}, SH2B1 {P}) leads to GRB2
78. GRB2 leads to FRS2 {P}
79. GRB2 leads to FRS3 {P}
80. GRB2 leads to PTPN11 {P}
81. GRB2 leads to SOS
82. FRS2 {P} leads to PTPN11 {P}
83. PTPN11 {P} leads to SIRPB1 {P}
84. SIRPB1 {P} leads to (PIK3R1, PIK3R2, PIK3CA) (dashed line)
85. (PIK3R1, PIK3R2, PIK3CA) inhibits CASP3 (dashed line)
86. CASP3 leads to Inhibition of apoptosis (dashed line)
87. FRS3 {P} leads to PTPN11 {P}
88. SOS leads to HRAS {GTP} (dashed line)
89. HRAS {GTP} leads to RAF1 {S338} (dashed line)
90. RAF1 {S338} leads to (MAP2K2 {P}, MAP2K1 {P}) (dashed line)
91. (MAP2K2 {P}, MAP2K1 {P}) leads to (MAPK3 {Y204, T202}, MAPK1 {Y187, T185})
92. (MAPK3 {Y204, T202}, MAPK1 {Y187, T185}) leads to SYN1 {P}
93. (MAPK3 {Y204, T202}, MAPK1 {Y187, T185}) leads to RPS6KA5 {S376} (dashed line)
94. (MAPK3 {Y204, T202}, MAPK1 {Y187, T185}) leads to (MAPK3 {Y204, T202}, MAPK1 {Y187, T185}) (dashed line)
95. SYN1 {P} leads to Neurotransmitter release (dashed line)
96. RPS6KA5 {S376} leads to BAD {S75, S99}
97. BAD {S75, S99} leads to Inhibition of apoptosis (dashed line)
98. (MAPK3 {Y204, T202}, MAPK1 {Y187, T185}) leads to CREB1 (dashed line)
99. (MAPK3 {Y204, T202}, MAPK1 {Y187, T185}) leads to ELK1 {P} (dashed line)
100. (MAPK3 {Y204, T202}, MAPK1 {Y187, T185}) leads to Neuronal growth, differentiation, and protection (dashed line)
101. RPS6KA5 {S376} leads to CREB1 {S133}
102. CREB1 -> FOS RNA (transcription/translation)
103. ELK1 {P} -> SPP1 RNA (transcription/translation)
104. (IRS2 {P}, IRS1 {P}) leads to (PIK3R1, PIK3R2, PIK3CA)
105. SHC1 {P} leads to GRB2
106. SQSTM1 leads to TRAF6
107. FYN {Y420} leads to DOCK3 {P}
108. DOCK3 {P} leads to RHOG
109. DOCK3 {P} inhibits GSK3B {S9} (dashed line)
110. GSK3B {S9} leads to APC (dashed line)
111. GSK3B {S9} leads to DPYSL2 {T514} (dashed line)
112. APC leads to Microtubule assembly (dashed line)
113. DPYSL2 {T514} leads to Microtubule assembly (dashed line)
114. DOK5 {P} -- PTK2B {Y402} + (MAPK3 {Y204, T202}, MAPK1 {Y187, T185})
115. SRC leads to IGF2BP1 {Y396} (dashed line)
116. SRC leads to (STAT5B, STAT5A) (dashed line)
117. IGF2BP1 {Y396} leads to Growth cone motility (dashed line)
118. (STAT5B, STAT5A) leads to (STAT5B, STAT5A) (dashed line)
119. (PRKAA2 {T172}, PRKAA1 {T196}) inhibits ACACB (UNG) {S78}
120. ACACB (UNG) {S78} leads to Enhanced fat oxidation (dashed line)
121. (SHC2, SHC3 {P}, SHC4 {P}) leads to KCNA3 {P}
122. SHC2 leads to GRB2
123. VAV3 leads to RAC1 (dashed line)
124. RAC1 leads to PAK (dashed line)
125. PAK leads to CFL1 {P} (dashed line)
126. CFL1 {P} leads to Lamellipodia formation and increased neurite outgrowth (dashed line)
127. cAMP leads to PKA (dashed line)
128. PKA leads to RAB3A {GTP} (dashed line)
129. PKA -> BDNF RNA (transcription/translation) (dashed line)
130. RAB3A {GTP} leads to Regulation of synaptic plasticity (dashed line)
131. BDNF RNA leads to BDNF RNA (dashed line)
132. JAK2 {P} leads to STAT3 {P} (dashed line)
133. JAK2 {P} leads to STAT1 {P} (dashed line)
134. STAT3 {P} leads to Major pelvic ganglia neurite outgrowth (dashed line)
135. STAT1 {P} leads to Major pelvic ganglia neurite outgrowth (dashed line)
136. CY <-> EC
137. TIAM1 {Y829} leads to RAC1 (dashed line)
138. (NCF2, NCF1) leads to ROS (dashed line)
139. ROS leads to Oxidative neuronal necrosis (dashed line)
140. RANBP9 leads to (PIK3R1, PIK3R2, PIK3CA) (dashed line)
141. RANBP9 leads to (MAPK3 {Y204, T202}, MAPK1 {Y187, T185}) (dashed line)
142. ELMO leads to RAC1 (dashed line)
143. RASGRF1 leads to HRAS {GTP} (dashed line)
144. CDKL5 {P} leads to RAC1
145. PIP2 leads to PIP3 (dashed line)
146. PIP3 leads to PDPK1 {S241} (dashed line)
147. PDPK1 {S241} leads to AKT1 {T308, S473} (dashed line)
148. PDPK1 {S241} leads to (RPS6KA3 {S227, S386}, RPS6KA1 {S380, S221})
149. AKT1 {T308, S473} leads to IKK (IKBKB, IKBKG, CHUK) (dashed line)
150. AKT1 {T308, S473} leads to YBX1 {S102}
151. AKT1 {T308, S473} inhibits GSK3B {S9}
152. AKT1 {T308, S473} inhibits TSC2 {T1462}
153. AKT1 {T308, S473} leads to BAD {S75, S99}
154. AKT1 {T308, S473} leads to FOXO3 {T32, S253}
155. GSK3B {S9} leads to MAPT {S198, S202, S195} (dashed line)
156. GSK3B {S9} leads to EIF2S1 (dashed line)
157. TSC2 {T1462} leads to MTOR {S2448} (dashed line)
158. MTOR {S2448} leads to EEF2 (dashed line)
159. MTOR {S2448} leads to RPS6KB1 {S447, T412, T444}
160. MTOR {S2448} leads to EIF4EBP1 {T37, T46}
161. RPS6KB1 {S447, T412, T444} leads to RPS6 {S236, S244, S240, S235}
162. RPS6 {S236, S244, S240, S235} leads to Protein synthesis (dashed line)
163. EIF4EBP1 {T37, T46} leads to EIF4E {P}
164. EIF4E {P} leads to Protein synthesis (dashed line)
165. EIF4E {P} leads to Release of RNG105 from RNA granules (dashed line)
166. FOXO3 {T32, S253} leads to FOXO3 (dashed line)
167. FOXO3 -> BCL2L11 RNA (transcription/translation)
168. (RPS6KA3 {S227, S386}, RPS6KA1 {S380, S221}) leads to BAD {S75, S99}
169. (RPS6KA3 {S227, S386}, RPS6KA1 {S380, S221}) leads to CREB1 {S133} (dashed line)
170. KSR1 leads to (MAPK3 {Y204, T202}, MAPK1 {Y187, T185})
171. PPP2CA leads to GABRB3 {S432, S433}
172. CSNK2A1 leads to RELA {S529} (dashed line)
173. MAPK14 {T180, Y182} leads to CREB1 {S133} (dashed line)
174. CYFIP1 leads to EIF4E {P}
175. vesicle -- Ligand
176. CY <-> NU
177. NU <-> CY
178. CY -- Reduction in FOXO3 shuttle to nucleus and decrease in BIM
179. BMP2 RNA leads to Calcification (dashed line)
180. EGR2 RNA leads to Cortical dendrite differentiation (dashed line)
181. Dissociation -- Dissociation

Also drawn, without a connecting line: BDNF; GRIN1 {P}; KCNN2 {P}; IRS1 {P}; SH2B1 {P}; SH2B2 {P}; IRS2 {P}; SHC4 {P}; PRKAA1 {T196}; NCK1; SHC3 {P}; PRKAA2 {T172}; NCK2; VAV2 {Y172}; CDK5 {Y15}; CDK5R1; NCF1; NCF2; PIK3R1; PIK3R2; PIK3CA; MAP2K1 {P}; MAPK1 {Y187, T185}; STAT5A; MAP2K2 {P}; MAPK3 {Y204, T202}; STAT5B; CAMK1 {T177}; MAPK8 {P}; MAPK9 {P}; CAMK2A {P}; CAMK4 {P}; RPS6KA1 {S380, S221}; RPS6KA3 {S227, S386}; EIF2S2; MEF2A; MEF2C; ALPL RNA; EGR1 RNA

Members (145): VAV3, MAPK9, CDK5R1, SHC2, MAPK8, MAPK3, IKBKB, IKBKG, CHUK, BCL2L11, CYFIP1, NCK1, NCK2, SHC1, PLCG1, PTPN11, CDH2, TRAF6, CTNNB1, SQSTM1, FYN, SHC3, NGFR, NCAM1, TIAM1, LINGO1, RANBP9, DOK5, SHC4, GRB2, SIRPB1, KCNA3, FRS2, GRIN2B, FRS3, DOCK3, NTRK1, RAC1, CDKL5, SORT1, NGF, BDNF, GRIA2, CREB1, NSF, RACK1, GABRB3, PPP2CA, CRTC1, KSR1, MAP2K2, MAPK1, MAP2K1, SH2B2, FOXO3, MTOR, KIDINS220, RPS6KB1, EIF4EBP1, AKT1, BAD, SH2B1, GSK3B, GRIN1, IRS2, MAPK7, IRS1, TSC2, GRIA1, CAMK4, CAMK2A, EEF2, UNG, PRKAA2, MAPT, ELK1, IGF2BP1, PTK2B, RAF1, VAV2, CDK5, NFATC4, NCF2, NCF1, STAT5B, CDC42, CNR1, NTRK3, PIK3R1, NTF3, PDPK1, MAP3K1, ADAM17, MAPK10, HRAS, RPS6, EIF4E, PIK3R2, SRC, STAT5A, NFKB1, RELA, NFKBIA, JUN, CASP3, RPS6KA3, YBX1, RPS6KA1, RPS6KA5, CAMK1, MAPK14, RASGRF1, DPYSL2, APC, PTPRF, DLG1, GRIP1, GRIA3, RHOG, KCNN2, CFL1, PIK3CA, PRKAA1, MAP2K5, MAP3K2, MEF2C, MEF2A, RAP1A, JAK2, STAT1, STAT3, FOS, EGR1, EGR2, MARCKS, PRKCD, NTRK2, CSNK2A1, RAB3A, SPP1, ALPL, BMP2, EIF2S1, EIF2S2, SYN1

Compounds: IP3 (HMDB0001143), PIP2, DAG, PIP2 (CHEBI:18348), PIP3 (CHEBI:16618), cAMP (CHEBI:17489)

Diagram labels: Brain-derived neurotrophic factor signaling pathway; Autocrine signaling; p75 NTR; Regulation of surface expression of AMPA receptors; In secretory granules; Neurite outgrowth; membrane bound; Reduction in phosphorylation; LEGEND; Protein; mRNA; Enzyme complex; Protein-protein interaction; Leads to through multiple reactions; Positive regulation of gene expression; Auto catalysis; Phosphorylation; Dephosphorylation; Ubiquitination; Proteolytic cleavage; Transport; PTM state; Induced activation; Molecule; Small molecule; Translocation; Plasma membrane; Cytoplasm; Nucleus; Extracellular